Subunit: SIVA1
Organism: Homo sapiens

Complexes listed under this subunit:
- SIVA1-S1PR4 complex: SIVA1, S1PR4 [CORUM; PMID 19293149]
- LPAR2-SIVA1 complex: SIVA1, LPAR2 [CORUM; PMID 17965021, 19293149]